Organism: Homo sapiens
Source: UniProt tissue, tissue

Members (11):
- ATP12A, ERVK-24, HPSE, KCNRG, MDGA1, RBBP9, RPS27, SSX8P, SSX9P, UBLCP1, UXT

Category: Tumor tissues